MNXR204758: reaction in the MetaNetX namespace

Reaction: 4,7,10-hexadecatrienoylcoa + O2 = 2,4,7,10-hexadecatetraenoylcoa + H2O2
Mass and charge balanced.

The same reaction in each source database:
- VMH FAOXC163C164x: O2 + 4,7,10-hexadecatrienoylcoa => Hydrogen peroxide + 2,4,7,10-hexadecatetraenoylcoa
